iCstr1116FB23 (BioModels MODEL2304270004): Reactions with no subsystem (part 1 of 7)
Organism: Corynebacterium striatum
1079 reactions and 422 genes.

1. 2-dehydropantoate formaldehyde-lyase (3-methyl-2-oxobutanoate-forming), EC 2.1.2.11, 4.1.2.12
   2-Dehydropantoate <=> 3-Methyl-2-oxobutanoate + Formaldehyde  (default)
   Rhea 23276, 23277; KEGG R01216; MetaNetX MNXR94792

2. Formaldehyde transport via diffusion (periplasm)
   Formaldehyde (fald_p) <=> Formaldehyde (fald_c)  (default)
   Genes: none (spontaneous)
   MetaNetX MNXR99238

3. Formaldehyde extrusion  pp
   Formaldehyde (fald_c) + H+ (h_p) => Formaldehyde (fald_p) + H+ (h_c)  (default)
   Genes: I6I73_08520 or I6I73_04940

4. 3-hydroxyisobutyryl-CoA hydrolase, EC 3.1.2.4
   (S)-3-Hydroxyisobutyryl-CoA + H2O => 3-Hydroxy-2-methylpropanoate + CoA + H+  (default)
   Genes: I6I73_03370
   MetaNetX MNXR137943

5. 3 hydroxyacyl CoA dehydrogenase
   3-Hydroxy-2-methylpropanoate + NAD+ => H+ + S Methylmalonate semialdehyde + NADH  (default)
   Genes: I6I73_04595
   MetaNetX MNXR100553

6. Methylmalonate semialdehyde dehydrogenase  acylating
   CoA + S Methylmalonate semialdehyde + NAD+ => CO2 + NADH + Propanoyl-CoA  (default)
   MetaNetX MNXR101667

7. PPNDH2
   FAD + Propanoyl-CoA <=> FADH2 + Propenoyl-CoA + 2 H+  (default)

8. Acetyl-CoA C-acyltransferase (3-oxovaleryl-CoA)
   Acetyl-CoA + Propanoyl-CoA <=> 3-Ocopentanoyl-CoA + CoA  (default)
   MetaNetX MNXR105195

9. 3-hydroxyacyl-CoA dehydrogenase (3-hydroxyacyl-CoA dehydrogenase (3-oxovaleryl-CoA))
   3-Ocopentanoyl-CoA + H+ + NADH <=> 3-Hydroxypentoyl-CoA + NAD+  (default)
   Genes: I6I73_08315 or I6I73_03340
   MetaNetX MNXR100745

10. 3-hydroxyacyl-CoA dehydratase (3-hydroxypentanoyl-CoA)
   3-Hydroxypentoyl-CoA <=> H2O + Pent-2-enoyl-CoA  (default)
   Genes: I6I73_08330 or I6I73_03365
   MetaNetX MNXR105198

11. 3 hydroxyacyl Coa dehydratase   3R  3 hydroxypentanoyl CoA
   3 Hydroxpypentoyl CoA <=> H2O + Pent-2-enoyl-CoA  (default)

12. 3 hydroxyisobutyrate dehydrogenase
   3-Hydroxy-2-methylpropanoate + NAD+ => 2-Methyl-3-oxopropanoate + H+ + NADH  (default)
   Genes: I6I73_03315
   MetaNetX MNXR100632

13. 3-methylbutanoic acid transport via diffusion (extracellular to periplasm)
   3-Methylbutanoic acid (3mb_e) <=> 3-Methylbutanoic acid (3mb_p)  (default)
   MetaNetX MNXR94918

14. H+/Isovalerate symport (periplasm)
   3-Methylbutanoic acid (3mb_p) + H+ (h_p) => 3-Methylbutanoic acid (3mb_c) + H+ (h_c)  (default)
   Genes: I6I73_03810
   MetaNetX MNXR94916

15. Isovaleryl CoA synthetase
   3-Methylbutanoic acid + ATP + CoA => AMP + Isovaleryl-CoA + Diphosphate  (default)

16. 2-oxoisovalerate dehydrogenase (acylating; 4-methyl-2-oxopentaoate), EC 1.2.1.25
   4-Methyl-2-oxopentanoate + CoA + NAD+ <=> CO2 + Isovaleryl-CoA + NADH  (default)
   Rhea 25177, 25178; KEGG R01651; MetaNetX MNXR102172

17. Na+/Isovalerate symport (periplasm)
   3-Methylbutanoic acid (3mb_p) + Sodium (na1_p) => 3-Methylbutanoic acid (3mb_c) + Sodium (na1_c)  (default)
   Genes: I6I73_03810
   MetaNetX MNXR94917

18. P-aminobenzoyl glutamate transport via diffusion (extracellular to periplasm)
   4-aminobenzoyl-glutamate (4abzglu_e) <=> 4-aminobenzoyl-glutamate (4abzglu_p)  (default)

19. P-aminobenzoyl glutamate:H+ symporter
   4-aminobenzoyl-glutamate (4abzglu_p) + H+ (h_p) => 4-aminobenzoyl-glutamate (4abzglu_c) + H+ (h_c)  (default)
   Genes: I6I73_03955

20. P-aminobenzoyl-glutamate hydrolase
   4-aminobenzoyl-glutamate + H2O <=> 4-Aminobenzoate + L-Glutamate  (default)
   Genes: I6I73_03950

21. DACL
   4-aminobenzoate-glutamate + H2O <=> 4-Aminobenzoate + D-Glutamate + 2 H+  (default)

22. Dihydropteroate synthase, EC 2.5.1.15
   2 Amino 4 hydroxy 6 hydroxymethyl 7 8 dihydropteridine diphosphate + 4-Aminobenzoate => Dihydropteroate + Diphosphate  (default)
   Genes: I6I73_09475 or I6I73_02760
   MetaNetX MNXR143108

23. D Lysine2 oxoglutarate aminotransferase
   2-Oxoglutarate + D-Lysine <=> 6-Amino-2-oxohexanoate + D-Glutamate  (default)
   Rhea 30875, 30876; MetaNetX MNXR97506

24. Aminopeptidase
   Ala L glu L + H2O <=> L-Alanine + L-Glutamate  (default)
   Genes: I6I73_00870

25. L-alanine export via facilited diffusion
   L-Alanine (ala__L_c) => L-Alanine (ala__L_p)  (default)

26. L-alanine transport via ABC system (periplasm)
   L-Alanine + ATP + H2O => ADP + L-Alanine + H+ + Phosphate  (default)
   Genes: I6I73_00480
   MetaNetX MNXR95703

27. Aminopeptidase
   Ala-Gln + H2O <=> L-Alanine + L-Glutamine  (default)
   Genes: I6I73_00870

28. Aminopeptidase
   Ala L asp L + H2O <=> L-Alanine + L-Aspartate  (default)
   Genes: I6I73_00870

29. Aminopeptidase
   H2O + H+ + Met L ala L C8H16N2O3S <=> L-Alanine + L-Methionine  (default)
   Genes: I6I73_00870

30. Aminopeptidase
   Ala-L-Thr-L + H2O <=> L-Alanine + L-Threonine  (default)
   Genes: I6I73_00870

31. Aminopeptidase
   L-alanylglycine + H2O <=> L-Alanine + Glycine  (default)
   Genes: I6I73_00870

32. Aminopeptidase
   Ala-Leu + H2O <=> L-Alanine + L-Leucine  (default)
   Genes: I6I73_00870

33. Aminopeptidase
   Ala-His + H2O <=> L-Alanine + L-Histidine  (default)
   Genes: I6I73_00870

34. Biotin synthase (ala-L producing)
   L-Cysteine + Dethiobiotin <=> L-Alanine + Biotin + 2 H+  (default)
   Genes: I6I73_07305
   MetaNetX MNXR96341

35. Growth
   0.000223 10-Formyltetrahydrofolate + 0.513689 L-Alanine + 0.000223 S-Adenosyl-L-methionine + 0.295792 L-Arginine + 0.241055 L-Asparagine + 0.241055 L-Aspartate + 54.1248 ATP + 0.005205 Calcium + 0.005205 Chloride + 0.000576 CoA + 0.0001 Co2+ + 0.133508 CTP + 0.000709 Copper + 0.09158 L-Cysteine + 0.026166 DATP + 0.027017 DCTP + 0.027017 DGTP + 0.026166 DTTP + 0.000223 FAD + 0.006715 Fe2+ + 0.007808 Iron (Fe3+) + 0.26316 L-Glutamine + 0.26316 L-Glutamate + 0.612638 Glycine + 0.215096 GTP + 48.6015 H2O + 0.094738 L-Histidine + 0.290529 L-Isoleucine + 0.195193 Potassium + 0.450531 L-Leucine + 0.343161 L-Lysine + 0.153686 L-Methionine + 0.008675 Magnesium + 0.000223 5,10-Methylenetetrahydrofolate + 0.000691 Manganese + 0.0001 Menaquinol 8 + 0.001831 NAD+ + 0.000447 NADP+ + 0.185265 L-Phenylalanine + 0.221055 L-Proline + 0.000223 Pyridoxal 5'-phosphate + 0.000223 Riboflavin + 0.215792 L-Serine + 0.004338 Sulfate + 0.000223 5,6,7,8-Tetrahydrofolate + 0.000223 Thiamine diphosphate + 0.253687 L-Threonine + 0.056843 L-Tryptophan + 0.137896 L-Tyrosine + 0.1 Undecaprenyl-diphospho-N-acetylmuramoyl-(N-acetylglucosamine)-L-ala-D-glu-meso-2,6-diaminopimeloyl-D-ala-D-ala + 0.144104 UTP + 0.423162 L-Valine + 0.000341 Zinc => 53.95 ADP + 53.95 H+ + 53.9457 Phosphate + 0.773903 Diphosphate  (default)

36. Biotin synthase, EC 2.8.1.6
   Dethiobiotin + 2 Sulfur <=> Biotin + Hydrogen sulfide + H+  (default)
   Genes: I6I73_07305
   MetaNetX MNXR138148

37. H2s transport (diffusion)
   Hydrogen sulfide (h2s_c) <=> Hydrogen sulfide (h2s_e)  (default)
   Genes: none (spontaneous)
   MetaNetX MNXR100494

38. Gly-Leu aminopeptidase
   Gly-Leu + H2O <=> Glycine + L-Leucine  (default)
   Genes: I6I73_00870

39. Aminopeptidase
   Gly asn L + H2O <=> L-Asparagine + Glycine  (default)
   Genes: I6I73_00870

40. Aminopeptidase
   Gly asp L + H2O <=> L-Aspartate + Glycine  (default)
   Genes: I6I73_00870

41. L Aspartate 3 hydroxylase
   2-Oxoglutarate + L-Aspartate + O2 => Erythro 3 HydroxyL aspartate + CO2 + Succinate  (default)

42. Ferribactin synthase  P putida specific
   L-2,4-Diaminobutanoate + Erythro 3 HydroxyL aspartate + L-Aspartate + Glycine + N5 hydroxyL ornithine + L Ornithine + L-Serine => Ferribactin Pputida KT2440 specific + 6 H2O  (default)
   Genes: I6I73_07550 and I6I73_09405

43. Ferribactin  ABC system  cytoplasm to periplasm
   ATP + Ferribactin Pputida KT2440 specific + H2O => ADP + Ferribactin Pputida KT2440 specific + H+ + Phosphate  (default)

44. Pyoverdine maduration I
   Ferribactin Pputida KT2440 specific => Pyoverdine precursor I  (default)

45. Pyoverdine maduration 2
   Pyoverdine precursor I => Pyoverdine P putida specific  (default)

46. Pyoverdine export system
   ATP + H2O + Pyoverdine P putida specific => ADP + H+ + Phosphate + Pyoverdine P putida specific  (default)
   Genes: I6I73_05220

47. Ferripyoverdine complex formation  P putida KT2440 specific
   Iron (Fe3+) + Pyoverdine P putida specific <=> Ferrypyoverdine P putida KT2440 specific + 3 H+  (default)
   Genes: none (spontaneous)

48. Fumarate reductase / succinate dehydrogenase (irreversible) (periplasmic, membrane potential dissipating)
   2 H+ + Menaquinone 8 + Succinate => Fumarate + 2 H+ + Menaquinol 8  (default)
   Genes: I6I73_06345 and I6I73_06350 and I6I73_06355
   MetaNetX MNXR99638

49. Succinate:fumarate antiporter (periplasm)
   Fumarate (fum_p) + Succinate (succ_c) <=> Fumarate (fum_c) + Succinate (succ_p)  (default)
   Genes: I6I73_01160 or I6I73_01410 or I6I73_05935
   Rhea 29323, 29324; MetaNetX MNXR104633

50. Succinate:aspartate antiporter (periplasm)
   L-Aspartate (asp__L_p) + Succinate (succ_c) <=> L-Aspartate (asp__L_c) + Succinate (succ_p)  (default)
   Genes: I6I73_01160 or I6I73_05935
   Rhea 29343, 29344; MetaNetX MNXR104611

51. 2 keto 4 methylthiobutyrate transamination
   2-keto-4-methylthiobutyrate + L-Aspartate => L-Methionine + Oxaloacetate  (default)
   MetaNetX MNXR105129

52. Aminopeptidase
   Gly-Met + H2O <=> Glycine + L-Methionine  (default)
   Genes: I6I73_00870

53. Aminopeptidase
   Gly-Gln + H2O <=> L-Glutamine + Glycine  (default)
   Genes: I6I73_00870

54. Glutamine-fructose-6-phosphate transaminase, EC 2.6.1.16
   D-Fructose 6-phosphate + L-Glutamine => D-Glucosamine 6-phosphate + L-Glutamate  (default)
   Genes: I6I73_05360
   MetaNetX MNXR100107

55. Aminopeptidase
   Gly glu L + H2O <=> L-Glutamate + Glycine  (default)
   Genes: I6I73_00870

56. DABA aminotransferase
   L-2,4-Diaminobutanoate + 2-Oxoglutarate <=> L-Aspartate 4-semialdehyde + L-Glutamate  (default)

57. Dihydrodipicolinate synthase
   L-Aspartate 4-semialdehyde + Pyruvate => 2,3-Dihydrodipicolinate + 2 H2O + H+  (default)
   Genes: I6I73_00010
   Rhea 14845, 14846; MetaNetX MNXR125801

58. Dihydrodipicolinate reductase (NADPH), EC 1.3.1.26
   2,3-Dihydrodipicolinate + H+ + NADPH => NADP+ + 2,3,4,5-Tetrahydrodipicolinate  (default)
   Genes: I6I73_12385
   MetaNetX MNXR134418

59. Glutamyl-tRNA synthetase
   ATP + L-Glutamate + TRNA (Glu) => AMP + L-Glutamyl-tRNA(Glu) + Diphosphate  (default)
   Genes: I6I73_01955

60. Pyridoxal 5-phosphate synthase, EC 4.3.3.6
   Glyceraldehyde 3-phosphate + L-Glutamine + D-Ribulose 5-phosphate <=> L-Glutamate + 3 H2O + H+ + Phosphate + Pyridoxal 5'-phosphate  (default)
   Genes: I6I73_05025 and I6I73_05030
   KEGG R07456; MetaNetX MNXR103369

61. Gly-Phe aminopeptidase
   Gly-Phe + H2O <=> Glycine + L-Phenylalanine  (default)
   Genes: I6I73_00870

62. Gly-Try aminopeptidase
   Gly-Tyr + H2O <=> Glycine + L-Tyrosine  (default)
   Genes: I6I73_00870

63. Glycine transport via facillitated diffusion
   Glycine (gly_c) <=> Glycine (gly_p)  (default)

64. Glycine transport via ABC system
   ATP + Glycine + H2O => ADP + Glycine + H+ + Phosphate  (default)
   Genes: I6I73_00105
   MetaNetX MNXR100367

65. Glycine oxidase
   Glycine + H2O + O2 => Glyoxylate + Hydrogen peroxide + H+ + Ammonia  (default)
   Genes: I6I73_12090

66. Gylcine dehydrogenase (deamidating)
   Glyoxylate + H+ + NADH + Ammonium => Glycine + H2O + NAD+  (default)
   Genes: I6I73_10405

67. Thiazole phosphate synthesis
   ATP + L-Cysteine + 1-deoxy-D-xylulose 5-phosphate + L-Tyrosine => 4-Hydroxy-benzyl alcohol + 4-Methyl-5-(2-phosphoethyl)-thiazole + L-Alanine + AMP + CO2 + H2O + H+ + Diphosphate  (default)
   Genes: I6I73_12080 or I6I73_03045
   MetaNetX MNXR104858

68. MNXR68734
   4-Hydroxy-benzyl alcohol (4hba_e) <=> 4-Hydroxy-benzyl alcohol (4hba_c)  (default)

69. Thiazole phosphate synthesis
   S-Adenosyl-L-methionine + ATP + L-Cysteine + 1-deoxy-D-xylulose 5-phosphate + NADPH + L-Tyrosine + H+ => 4-Methyl-5-(2-phosphoethyl)-thiazole + L-Alanine + AMP + CO2 + 4-Cresol + 5'-Deoxyadenosine + 2 H2O + L-Methionine + NADP+ + Diphosphate  (default)
   Genes: I6I73_12090

70. Cresol transport via diffusion
   4-Cresol (4crsol_c) => 4-Cresol (4crsol_e)  (default)

71. 5'-deoxyadenosine nuclosidase
   5'-Deoxyadenosine + H2O => 5'-deoxyribose + Adenine  (default)
   Rhea 29859, 29860; MetaNetX MNXR95069

72. 5-Deoxy-D-ribose transport by diffusion
   5'-deoxyribose (5drib_c) => 5'-deoxyribose (5drib_e)  (default)

73. Purine-nucleoside phosphorylase (Adenosine)
   Adenosine + Phosphate <=> Adenine + Alpha-D-Ribose 1-phosphate  (default)
   Genes: I6I73_11200

74. Purine-nucleoside phosphorylase (Deoxyadenosine)
   Deoxyadenosine + Phosphate <=> 2-Deoxy-D-ribose 1-phosphate + Adenine  (default)
   Genes: I6I73_11200

75. Deoxyuridine phosphorylase
   Deoxyuridine + Phosphate <=> 2-Deoxy-D-ribose 1-phosphate + Uracil  (default)
   Genes: I6I73_11200

76. Purine-nucleoside phosphorylase (Deoxyguanosine)
   Deoxyguanosine + Phosphate <=> 2-Deoxy-D-ribose 1-phosphate + Guanine  (default)
   Genes: I6I73_11200

77. Purine-nucleoside phosphorylase (Deoxyinosine)
   Deoxyinosine + Phosphate <=> 2-Deoxy-D-ribose 1-phosphate + Hypoxanthine  (default)
   Genes: I6I73_11200

78. Purine-nucleoside phosphorylase (Inosine)
   Inosine + Phosphate <=> Hypoxanthine + Alpha-D-Ribose 1-phosphate  (default)
   Genes: I6I73_11200

79. Purine-nucleoside phosphorylase
   Phosphate + N Ribosylnicotinamide <=> Nicotinamide + Alpha-D-Ribose 1-phosphate + H+  (default)
   Genes: I6I73_11200

80. Purine-nucleoside phosphorylase (Xanthosine)
   Phosphate + Xanthosine <=> Alpha-D-Ribose 1-phosphate + Xanthine  (default)
   Genes: I6I73_11200

81. Ribose 1-phosphokinase
   ATP + Alpha-D-Ribose 1-phosphate => ADP + H+ + D-Ribose 1,5-bisphosphate  (default)
   Rhea 29775, 29776; MetaNetX MNXR103408

82. Pseudouridylate synthase
   Alpha-D-Ribose 5-phosphate + Uracil => H2O + Pseudouridine 5 phosphate  (default)
   Genes: I6I73_11730 or I6I73_02800
   MetaNetX MNXR103310

83. YUMP synthetase
   Alpha-D-Ribose 5-phosphate + Uracil <=> H2O + Pseudouridine 5 phosphate  (default)
   Genes: I6I73_08580 or I6I73_11730 or I6I73_12325 or I6I73_05465
   MetaNetX MNXR103310

84. MS_1
   L-Homocysteine + 5 Methyltetrahydropteroyltri L glutamate C25H36N8O12 <=> Tetrahydropteroyltri L glutamate C24H34N8O12 + L-Methionine  (default)

85. Aromatic amino acid aminotransferase tyrosine
   (S)-3-Methyl-2-oxopentanoate + L-Tyrosine <=> 3-(4-Hydroxyphenyl)pyruvate + L-Isoleucine  (default)

86. Phenylalanine racemase
   L-Phenylalanine <=> D-phenylalanine  (default)

87. D Amino acid dehydrogenase  phe D
   FAD + H2O + D-phenylalanine => FADH2 + Ammonium + Phenylpyruvate + 2 H+  (default)
   Genes: I6I73_00325

88. Aromatic amino acid aminotransferase phenylalanine
   Indolepyruvate + L-Phenylalanine <=> Phenylpyruvate + L-Tryptophan  (default)

89. PDBL_3
   Dihydroxyacetone phosphate + L-Glutamine + D-Ribulose 5-phosphate => L-Glutamate + 3 H2O + H+ + Phosphate + Pyridoxal 5'-phosphate  (default)
   Genes: I6I73_05025 and I6I73_05030

90. PDBL_4
   Dihydroxyacetone phosphate + L-Glutamine + Alpha-D-Ribose 5-phosphate => L-Glutamate + 3 H2O + H+ + Phosphate + Pyridoxal 5'-phosphate  (default)
   Genes: I6I73_05025 and I6I73_05030

91. Pyridoxal-5-phosphate synthase
   Glyceraldehyde 3-phosphate + L-Glutamine + Alpha-D-Ribose 5-phosphate => L-Glutamate + 3 H2O + H+ + Phosphate + Pyridoxal 5'-phosphate  (default)
   Genes: I6I73_05025 or (I6I73_05025 and I6I73_05030)
   MetaNetX MNXR103011

92. Phosphoribosylformylglycinamidine synthase, EC 6.3.5.3
   ATP + N2-Formyl-N1-(5-phospho-D-ribosyl)glycinamide + L-Glutamine + H2O => ADP + 2-(Formamido)-N1-(5-phospho-D-ribosyl)acetamidine + L-Glutamate + H+ + Phosphate  (default)
   Genes: I6I73_09735
   Rhea 17129, 17130; MetaNetX MNXR138721

93. Phosphoribosylaminoimidazole synthase, EC 6.3.3.1
   ATP + 2-(Formamido)-N1-(5-phospho-D-ribosyl)acetamidine => ADP + 5-amino-1-(5-phospho-D-ribosyl)imidazole + Phosphate  (default)
   Genes: I6I73_09780
   Rhea 23032, 23033; MetaNetX MNXR138720

94. 4 amino 5 hydroxymethyl 2 methylpyrimidine synthetase
   5-amino-1-(5-phospho-D-ribosyl)imidazole + H2O => 4-Amino-5-hydroxymethyl-2-methylpyrimidine + Glycolaldehyde + 0.5 O2 + Phosphate + H+  (default)
   Genes: I6I73_12100
   MetaNetX MNXR95633

95. Hydroxymethylpyrimidine kinase (ATP), EC 2.7.1.49
   4-Amino-5-hydroxymethyl-2-methylpyrimidine + ATP => 4-Amino-2-methyl-5-phosphomethylpyrimidine + ADP + 2 H+  (default)
   Genes: I6I73_11050 or I6I73_01270
   MetaNetX MNXR143164

96. Phosphomethylpyrimidine kinase, EC 2.7.4.7
   4-Amino-2-methyl-5-phosphomethylpyrimidine + ATP + H+ => 2-Methyl-4-amino-5-hydroxymethylpyrimidine diphosphate + ADP  (default)
   Genes: I6I73_01270
   MetaNetX MNXR143305

97. 2-Methyl-4-amino-5-hydroxymethylpyrimidine diphosphatase
   2-Methyl-4-amino-5-hydroxymethylpyrimidine diphosphate + H2O => 4-Amino-2-methyl-5-phosphomethylpyrimidine + 2 H+ + Phosphate  (default)
   Genes: I6I73_07940
   MetaNetX MNXR142616

98. Phosphoribosylaminoimidazole carboxylase, EC 4.1.1.21
   5-amino-1-(5-phospho-D-ribosyl)imidazole + CO2 <=> 5-amino-1-(5-phospho-D-ribosyl)imidazole-4-carboxylate + 2 H+  (default)
   Genes: I6I73_04675 or (I6I73_04675 and I6I73_04680)
   Rhea 10792, 10793; MetaNetX MNXR95646

99. 4-amino-2-methyl-5-phosphomethylpyrimidine synthetase
   5-amino-1-(5-phospho-D-ribosyl)imidazole + H2O + NAD+ => 4-Amino-2-methyl-5-phosphomethylpyrimidine + 2 Formate + 5 H+ + NADH  (default)
   Genes: I6I73_12100
   MetaNetX MNXR142626

100. FORMCOAL
   ATP + CoA + Formate <=> AMP + Formyl-CoA(4-) + Diphosphate  (default)
   MetaNetX MNXR99618

101. Formate transport via diffusion
   Formate (for_c) => Formate (for_e)  (default)
   Genes: I6I73_05570
   Rhea 29679, 29680; MetaNetX MNXR99620

102. Formate transport in via proton symport
   Formate (for_e) + H+ (h_e) => Formate (for_c) + H+ (h_c)  (default)
   Genes: I6I73_05570
   MetaNetX MNXR99621

103. Formate transport via diffusion (extracellular to periplasm)
   Formate (for_e) <=> Formate (for_p)  (default)
   Rhea 29679, 29680; MetaNetX MNXR99620

104. Formate dehydrogenase (quinone-8) (periplasm)
   Formate + 2 H+ + Ubiquinone-8 => CO2 + H+ + Ubiquinol-8  (default)
   Genes: I6I73_02900 or I6I73_02905 or (I6I73_02900 and I6I73_02905)
   Rhea 29075, 29076; MetaNetX MNXR99478

105. Formate dehydrogenase (quinone-8) (periplasm), EC 1.2.2.1
   Formate + 2 H+ + Ubiquinone-8 => CO2 + H+ + Ubiquinol-8  (default)
   Genes: I6I73_02900 and I6I73_02905
   MetaNetX MNXR99479

106. Formate Dehydrogenase (menaquinone-8) (periplasm)
   Formate + 2 H+ + Menaquinone 8 => CO2 + H+ + Menaquinol 8  (default)
   Genes: I6I73_02900 or I6I73_02905 or (I6I73_02900 and I6I73_02905)
   MetaNetX MNXR99480

107. CYTBD2
   2 H+ + Menaquinol 8 + 0.5 O2 => H2O + 2 H+ + Menaquinone 8  (default)
   Genes: I6I73_06055
   MetaNetX MNXR97032

108. Menaquinone:FAD oxidoreductase
   FADH2 + Menaquinone 8 + 2 H+ => FAD + Menaquinol 8  (default)
   Genes: I6I73_09035
   MetaNetX MNXR99213

109. Cytochrome oxidase bd (menaquinol-8: 2 protons) (periplasm)
   2 H+ + Menaquinol 8 + 0.5 O2 => H2O + 2 H+ + Menaquinone 8  (default)
   Genes: I6I73_07745
   MetaNetX MNXR97032

110. Formate Dehydrogenase (menaquinone-8) (periplasm), EC 1.2.2.1
   Formate + 2 H+ + Menaquinone 8 => CO2 + H+ + Menaquinol 8  (default)
   Genes: I6I73_02900 and I6I73_02905
   MetaNetX MNXR99481

111. Nitrate reductase (Menaquinol-8)
   2 H+ + Menaquinol 8 + Nitrate => H2O + 2 H+ + Menaquinone 8 + Nitrite  (default)
   Genes: I6I73_02425 and I6I73_02430 and I6I73_02435 and I6I73_02440
   Rhea 29139, 29140; MetaNetX MNXR101988

112. Formate Dehydrogenase (menaquinone-8) (periplasm) 2 protons, EC 1.2.2.1
   Formate + 3 H+ + Menaquinone 8 => CO2 + 2 H+ + Menaquinol 8  (default)
   Genes: I6I73_02905
   MetaNetX MNXR99482

113. Nitric Oxide reductase (cytochrome b) periplasmic
   Menaquinol 8 + 2 Nitric oxide => H2O + Menaquinone 8 + Nitrous oxide  (default)
   Genes: I6I73_05070
   MetaNetX MNXR102004

114. Glycolate oxidase
   Glycolate + Menaquinone 8 => Glyoxylate + Menaquinol 8  (default)
   Genes: I6I73_02640
   MetaNetX MNXR100340

115. Nitrite Reductase (Menaquinole-8, periplasm)
   2 H+ + 3 Menaquinol 8 + Nitrite => 2 H2O + 3 Menaquinone 8 + Ammonium  (default)
   Genes: I6I73_02895
   Rhea 29163, 29164; MetaNetX MNXR102065

116. Hydrogenase (menaquinone8: 2 protons)
   Hydrogen + 2 H+ + Menaquinone 8 => 2 H+ + Menaquinol 8  (default)
   Genes: I6I73_05325
   Rhea 29051, 29052; MetaNetX MNXR100754

117. Quinol monooxygenase (menaquinol 8)
   Menaquinol 8 + 2 O2 => 2 H+ + Menaquinone 8 + 2 Superoxide anion  (default)
   Rhea 29183, 29184; MetaNetX MNXR103393

118. L-Lactate dehydrogenase (menaquinone), EC 1.1.2.3
   L-Lactate + Menaquinone 8 => Menaquinol 8 + Pyruvate  (default)
   Genes: I6I73_03740 or (I6I73_02505 and I6I73_02510 and I6I73_02515)
   MetaNetX MNXR101275

119. Pyruvate acetaldehydetransferase (decarboxylating)
   2 H+ + Pyruvate + Thiamine diphosphate => 2-(alpha-Hydroxyethyl)thiamine diphosphate + CO2  (default)
   Genes: I6I73_04325

120. 2-aceto-2-hydroxybutanoate synthase
   2-(alpha-Hydroxyethyl)thiamine diphosphate + 2-Oxobutanoate => (S)-2-Aceto-2-hydroxybutanoate + H+ + Thiamine diphosphate  (default)
   Genes: I6I73_04325

121. Ketol-acid reductoisomerase (2-Acetolactate), EC 1.1.1.86
   (S)-2-Aceto-2-hydroxybutanoate + H+ + NADPH <=> (R)-2,3-Dihydroxy-3-methylpentanoate + NADP+  (default)
   Genes: I6I73_02050
   Rhea 13493, 13494; MetaNetX MNXR100902

122. 2-alpha-Hydroxyethylthiamine diphosphate lipoamide
   Hydroxy ethyl Thiamin diphosphate + Lipoamide <=> S-Acetyldihydrolipoamide + Thiamine diphosphate + 2 H+  (default)

123. Pyruvate dehydrogenase (dihydrolipoamide) reversible, EC 2.3.1.12, 2.3.1.168
   S-Acetyldihydrolipoamide + CoA <=> Acetyl-CoA + Dihydrolipoamide  (default)
   Genes: I6I73_11445
   MetaNetX MNXR102430

124. Acetyl-CoA C-acyltransferase (hexanoyl-CoA) (r), EC 2.3.1.9
   Acetyl-CoA + Hexanoyl-CoA (n-C6:0CoA) <=> 3-Oxooctanoyl-CoA + CoA  (default)
   MetaNetX MNXR95197

125. 3R  3 Hydroxyacyl CoANADP oxidoreductase, EC 1.1.1.36
   3-Oxooctanoyl-CoA + H+ + NADPH <=> (R)-Hydroxyoctanoyl-CoA + NADP+  (default)
   MetaNetX MNXR104024

126. 3 hydroxyacyl Coa dehydratase   3R  3 hydroxyoctanoyl CoA
   (R)-Hydroxyoctanoyl-CoA <=> H2O + Trans-Oct-2-enoyl-CoA  (default)

127. R hydroxy acyl CoA thioesterase  C80
   (R)-Hydroxyoctanoyl-CoA + H2O => 3 hydroxyoctanoic acid + CoA + H+  (default)
   Genes: I6I73_00665

128. R 3 Hydroxy acid transport diffusion C80   periplasm
   3 hydroxyoctanoic acid (R_3hocta_p) <=> 3 hydroxyoctanoic acid (R_3hocta_c)  (default)

129. Acetyl CoA C acyltransferase  dodecanoyl CoA
   Acetyl-CoA + Dodecanoyl CoA n C120CoA <=> 3-Oxotetradecanoyl-CoA + CoA  (default)
   MetaNetX MNXR95202

130. Acetyl-CoA acyltransferase (hexadecanoyl-CoA), (r)
   3-Oxooctadecanoyl-CoA + CoA <=> Acetyl-CoA + Palmitoyl-CoA (n-C16:0CoA)  (default)
   Rhea 35279, 35280; MetaNetX MNXR95204

131. Acetyl-CoA:butyrate-CoA transferase, EC 2.8.3.8
   Acetyl-CoA + Butyrate (n-C4:0) => Acetate + Butanoyl-CoA  (default)
   MetaNetX MNXR96217

132. Isobutyryl-CoA mutase, EC 5.4.99.13
   Butanoyl-CoA <=> Isobutyryl-CoA  (default)
   Rhea 13141, 13142; KEGG R01181; MetaNetX MNXR100777

133. Acyl CoA dehydrogenase  isobutyryl CoA, EC 1.3.99.2
   2 Isobutyryl-CoA + O2 => 2 2-Methylprop-2-enoyl-CoA + 2 H2O  (default)
   MetaNetX MNXR95362

134. Fatty acid synthase  n C80   lumped reaction, EC 2.3.1.85
   Acetyl-CoA + 8 H+ + 3 Malonyl CoA + 6 NADPH => 3 CO2 + 4 CoA + 2 H2O + 6 NADP+ + Octanoate (n-C8:0)  (default)
   Genes: I6I73_09760 or I6I73_10170
   MetaNetX MNXR99416

135. Acyl-[acyl-carrier-protein] synthetase  (n-C8:0), EC 6.2.1.
   Acyl carrier protein + ATP + Octanoate (n-C8:0) => AMP + Octanoyl-ACP (n-C8:0ACP) + Diphosphate  (default)
   MetaNetX MNXR95148

136. Fatty-acyl-ACP hydrolase, EC 3.1.2.21
   H2O + Octanoyl-ACP (n-C8:0ACP) => Acyl carrier protein + H+ + Octanoate (n-C8:0)  (default)
   Genes: I6I73_02915
   MetaNetX MNXR99125

137. Acyl-[acyl-carrier-protein] synthetase  (n-C14:1), EC 6.2.1.20
   Acyl carrier protein + ATP + Tetradecenoate (n-C14:1) => AMP + Diphosphate + Cis-tetradec-7-enoyl-[acyl-carrier protein] (n-C14:1)  (default)
   MetaNetX MNXR95141

138. Fatty-acyl-ACP hydrolase, EC 3.1.2.14
   H2O + Cis-tetradec-7-enoyl-[acyl-carrier protein] (n-C14:1) => Acyl carrier protein + H+ + Tetradecenoate (n-C14:1)  (default)
   Genes: I6I73_09760
   MetaNetX MNXR99093

139. 2-acyl-glycerophospho-ethanolamine acyltransferase (n-C14:1)
   2-Acyl-sn-glycero-3-phosphoethanolamine (n-C14:1) + ATP + Tetradecenoate (n-C14:1) => AMP + Phosphatidylethanolamine (ditetradec-7-enoyl, n-C14:1) + Diphosphate  (default)
   MetaNetX MNXR94759

140. Phosphatidylethanolamine transport via ABC system (n-C14:1, periplasm)
   ATP + H2O + Phosphatidylethanolamine (ditetradec-7-enoyl, n-C14:1) => ADP + H+ + Phosphatidylethanolamine (ditetradec-7-enoyl, n-C14:1) + Phosphate  (default)
   Genes: I6I73_08995 or I6I73_10950
   MetaNetX MNXR102443

141. Phospholipase A1 (phosphatidylethanolamine, n-C14:1) (periplasm)
   H2O + Phosphatidylethanolamine (ditetradec-7-enoyl, n-C14:1) => 2-Acyl-sn-glycero-3-phosphoethanolamine (n-C14:1) + H+ + Tetradecenoate (n-C14:1)  (default)
   MetaNetX MNXR102976

142. 2-Acyl-sn-glycero-3-phosphoethanolamine (n-C14:1) transporter via facilitated diffusion (periplasm)
   2-Acyl-sn-glycero-3-phosphoethanolamine (n-C14:1) (2agpe141_p) => 2-Acyl-sn-glycero-3-phosphoethanolamine (n-C14:1) (2agpe141_c)  (default)
   MetaNetX MNXR94752

143. Fatty-acid-CoA ligase (tetradecenoate transport via vectoral Co-A coupling)
   ATP + CoA + H+ + Tetradecenoate (n-C14:1) + 3 H+ => AMP + Diphosphate + Tetradecenoyl-CoA (n-C14:1CoA)  (default)
   Genes: I6I73_06180 or I6I73_06195
   MetaNetX MNXR99149

144. Acyl CoA dehydrogenase  cis tetradec 7 enoyl CoA
   FAD + Tetradecenoyl-CoA (n-C14:1CoA) <=> FADH2 + Trans cis tetradeca 2 7 dienoyl CoA + 6 H+  (default)

145. 3 hydroxyacyl CoA dehydratase  3 hydroxy  7Z  tetradecenyl CoA
   S 3 hydroxy 7Z tetradecenyl CoA <=> H2O + Trans cis tetradeca 2 7 dienoyl CoA  (default)
   Genes: I6I73_03365

146. 3 hydroxyacyl Coa dehydratase   3R  3 hydroxy  7Z  tetradecenyl CoA
   (R)-3-hydroxy-cis-myristol-7-eoyl-CoA <=> H2O + Trans cis tetradeca 2 7 dienoyl CoA  (default)

147. 3-cis-2-trans-enoyl-CoA isomerase, EC 5.3.3.8
   Tetradecenoyl-CoA (n-C14:1CoA) <=> Trans-Tetradec-2-enoyl-CoA + 4 H+  (default)
   Genes: I6I73_08330
   MetaNetX MNXR96940

148. Acyl-CoA dehydrogenase (tetradecanoyl-CoA), EC 1.3.99.3
   NAD+ + Tetradecanoyl-CoA (n-C14:0CoA) <=> H+ + NADH + Trans-Tetradec-2-enoyl-CoA  (default)
   MetaNetX MNXR95315

149. Fatty-acid-CoA thioesterase (tetradecenoate)
   H2O + Tetradecenoyl-CoA (n-C14:1CoA) => CoA + 5 H+ + Tetradecenoate (n-C14:1)  (default)
   Genes: I6I73_00665
   MetaNetX MNXR99130

150. 2-acyl-glycerophospho-glycerol acyltransferase (n-C14:1)
   2-Acyl-sn-glycero-3-phosphoglycerol (n-C14:1) + ATP + Tetradecenoate (n-C14:1) => AMP + Phosphatidylglycerol (ditetradec-7-enoyl, n-C14:1) + Diphosphate  (default)
   MetaNetX MNXR94773

151. Phosphatidylglycerol transport via ABC system (n-C14:1, periplasm)
   ATP + H2O + Phosphatidylglycerol (ditetradec-7-enoyl, n-C14:1) => ADP + H+ + Phosphatidylglycerol (ditetradec-7-enoyl, n-C14:1) + Phosphate  (default)
   Genes: I6I73_08995 or I6I73_10950
   MetaNetX MNXR102518

152. Phospholipase A1 (phosphatidylglycerol, n-C14:1) (periplasm)
   H2O + Phosphatidylglycerol (ditetradec-7-enoyl, n-C14:1) => 2-Acyl-sn-glycero-3-phosphoglycerol (n-C14:1) + H+ + Tetradecenoate (n-C14:1)  (default)
   MetaNetX MNXR102983

153. 2-Acyl-sn-glycero-3-phosphoglycerol (n-C14:1) transporter via facilitated diffusion (periplasm)
   2-Acyl-sn-glycero-3-phosphoglycerol (n-C14:1) (2agpg141_p) => 2-Acyl-sn-glycero-3-phosphoglycerol (n-C14:1) (2agpg141_c)  (default)
   MetaNetX MNXR94766

154. Fatty acid synthase  n C100, EC 2.3.1.85
   3 H+ + Malonyl CoA + 2 NADPH + Octanoate (n-C8:0) => CO2 + CoA + Decanoate (n-C10:0) + H2O + 2 NADP+  (default)
   Genes: I6I73_09760 or I6I73_10170
   MetaNetX MNXR99382

155. Fatty acid synthase  n C120, EC 2.3.1.85
   Decanoate (n-C10:0) + 3 H+ + Malonyl CoA + 2 NADPH => CO2 + CoA + Dodecanoate (n-C12:0) + H2O + 2 NADP+  (default)
   Genes: I6I73_09760 or I6I73_10170
   MetaNetX MNXR99386

156. 2-acyl-glycerophospho-ethanolamine acyltransferase (n-C12:0)
   2-Acyl-sn-glycero-3-phosphoethanolamine (n-C12:0) + ATP + Dodecanoate (n-C12:0) => AMP + Phosphatidylethanolamine (didodecanoyl, n-C12:0) + Diphosphate  (default)
   MetaNetX MNXR94757

157. Phosphatidylethanolamine transport via ABC system (n-C12:0, periplasm)
   ATP + H2O + Phosphatidylethanolamine (didodecanoyl, n-C12:0) => ADP + H+ + Phosphatidylethanolamine (didodecanoyl, n-C12:0) + Phosphate  (default)
   Genes: I6I73_08995 or I6I73_10950
   MetaNetX MNXR102441